Diagrams summing up the pathogenetic pathways relevant to BBB disruption in TBE and discussed in the paper
The Factors Associated with the Blood–Brain Barrier Dysfunction in Tick-Borne Encephalitis. Sambor Grygorczuk, et al. Int J Mol Sci. 2025 Feb;26(4). PMC11855613, F1

The diagrams summing up the pathogenetic pathways relevant to BBB disruption in TBE and discussed in the paper. The red arrows signify a positive and the blue arrows a negative (inhibitory) effect. (A) The main elements in the pathogenesis of the CNS infection and inflammation in TBE. TBE virus circulating in periphery can enter the CNS through intact BBB, but an inflammatory disruption of the BBB may further intensify this process. BBB disruption may be initiated by inflammatory mediators acting from the luminal side during peripheral infection and further exacerbated by a following inflammation within the CNS in the neurologic phase of the disease. BBB disruption may further contribute to CNS inflammation by facilitating access of inflammatory mediators and cells from periphery. Positive feedback loops between these elements are likely, but their exact interrelation in a human disease is not known. (B) The hypothesized place of the main groups of mediators analyzed in the current study in the pathogenesis of neuroinflammation and BBB disruption in TBE. Proinflammatory cytokines may disrupt the BBB directly and through upregulating matrix metalloproteinases (MMPs), acting both from luminal side in peripheral inflammation and abluminally during CNS infections; this may be attenuated by anti-inflammatory and immunomodulatory cytokines like IL-10. Effective antiviral response in periphery, for example mediated by interferons of IL-15, may protect the BBB by reducing peripheral viral burden and inflammation. MMPs act on the BBB from the luminal side (e.g., MMP8 and MMP9 from leukocytes) and abluminal side (derived from infiltrating leukocytes and/or from glial cells). L-selectin may be upregulated intrathecally as a result of leukocyte infiltration, being rather a marker than a cause of the BBB disruption. BBB—blood–brain barrier, CNS—central nervous system, IFNs—interferons, TGF—transforming growth factor, TNF—tumor necrosis factor, MMPs—matrix metalloproteinases, VEGF—vascular endothelial growth factor, TBE—tick-borne encephalitis

Automatic matches of the figure's words to Homo sapiens gene names (unchecked): MIF, TNF, MMP8, MMP9, MMP3, MMP7
